Isopentenyl diphosphate biosynthesis via DXP pathway in Bacillus cereus (strain ATCC 10987 / NRS 248)

Class: Isoprenoid biosynthesis

Sub-pathway: isopentenyl diphosphate from 1-deoxy-D-xylulose 5-phosphate
Step 1 of 6: 1-deoxy-D-xylulose 5-phosphate reductoisomerase, gene dxr (BCE_3862), UniProt Q732P8, EC 1.1.1.267
  1-deoxy-D-xylulose 5-phosphate + NADPH + H(+) => 2-C-methyl-D-erythritol 4-phosphate + NADP(+) [RHEA:13717]
  Cofactors: Mg(2+), Mn(2+)
  Evidence for the pathway: by sequence model
Step 2 of 6: 2-C-methyl-D-erythritol 4-phosphate cytidylyltransferase, gene ispD (BCE_0085), UniProt Q73FC1, EC 2.7.7.60
  2-C-methyl-D-erythritol 4-phosphate + CTP + H(+) = 4-CDP-2-C-methyl-D-erythritol + diphosphate [RHEA:13429]
  Evidence for the pathway: by sequence model
Step 3 of 6: 4-diphosphocytidyl-2-C-methyl-D-erythritol kinase, gene ispE (BCE_0043), UniProt Q73FG3, EC 2.7.1.148
  4-CDP-2-C-methyl-D-erythritol + ATP = 4-CDP-2-C-methyl-D-erythritol 2-phosphate + ADP + H(+) [RHEA:18437]
  Function: Catalyzes the phosphorylation of the position 2 hydroxy group of 4-diphosphocytidyl-2C-methyl-D-erythritol.
  Evidence for the pathway: by sequence model
Step 4 of 6: 2-C-methyl-D-erythritol 2,4-cyclodiphosphate synthase, gene ispF (BCE_0086), UniProt Q73FC0, EC 4.6.1.12
  4-CDP-2-C-methyl-D-erythritol 2-phosphate = 2-C-methyl-D-erythritol 2,4-cyclic diphosphate + CMP [RHEA:23864]
  Cofactors: a divalent metal cation
  Evidence for the pathway: by sequence model
Step 5 of 6: 4-hydroxy-3-methylbut-2-en-1-yl diphosphate synthase (flavodoxin), gene ispG (BCE_4358), UniProt Q730Q8, EC 1.17.7.3
  (2E)-4-hydroxy-3-methylbut-2-enyl diphosphate + oxidized [flavodoxin] + H2O + 2 H(+) = 2-C-methyl-D-erythritol 2,4-cyclic diphosphate + reduced [flavodoxin] [RHEA:43604]
  Cofactors: [4Fe-4S] cluster
  Evidence for the pathway: by sequence model
Step 6 of 6: 4-hydroxy-3-methylbut-2-enyl diphosphate reductase, gene ispH (BCE_4368), UniProt Q730P8, EC 1.17.7.4
  isopentenyl diphosphate + 2 oxidized [2Fe-2S]-[ferredoxin] + H2O = (2E)-4-hydroxy-3-methylbut-2-enyl diphosphate + 2 reduced [2Fe-2S]-[ferredoxin] + 2 H(+) [RHEA:24488]
  dimethylallyl diphosphate + 2 oxidized [2Fe-2S]-[ferredoxin] + H2O = (2E)-4-hydroxy-3-methylbut-2-enyl diphosphate + 2 reduced [2Fe-2S]-[ferredoxin] + 2 H(+) [RHEA:24825]
  Cofactors: [4Fe-4S] cluster
  Function: Catalyzes the conversion of 1-hydroxy-2-methyl-2-(E)-butenyl 4-diphosphate (HMBPP) into a mixture of isopentenyl diphosphate (IPP) and dimethylallyl diphosphate (DMAPP). Acts in the terminal step of the DOXP/MEP pathway for isoprenoid precursor biosynthesis.
  Evidence for the pathway: by sequence model
